RPN4 (SGD:S000002178)
Organism: Saccharomyces cerevisiae S288C
Type: Gene Ontology causal activity model

Annotated activities:
- RPN4 has DNA-binding transcription activator activity, RNA polymerase II-specific [PMID 10350051]
- RPN4 has RNA polymerase II cis-regulatory region sequence-specific DNA binding [PMID 10350051]
- RPN4 acts in positive regulation of transcription by RNA polymerase II [PMID 11248031]
- RPN4 acts in negative regulation of transcription by RNA polymerase II [PMID 11027285]
- RPN4 acts in negative regulation of transcription by RNA polymerase II (part of cellular response to stress) [PMID 11027285]
- RPN4 acts in positive regulation of transcription by RNA polymerase II (part of cellular response to arsenic-containing substance) [PMID 15575969, PMID 27226598]
- RPN4 acts in positive regulation of transcription by RNA polymerase II (input TMC1) [PMID 27226598]
- RPN4 acts in regulation of DNA repair [PMID 11027285]
- RPN4 acts in positive regulation of transcription by RNA polymerase II (part of cellular response to stress) [PMID 18627600]
Other statements:
- RPN4 (located in cytoplasm) [PMID 22842922]
- RPN4 (located in nucleus) [PMID 22842922]